EC 2.8.3.21: L-carnitine CoA-transferase

Reaction catalysed:
- crotonobetainyl-CoA + (R)-carnitine = crotonobetaine + (R)-carnitinyl-CoA
- 4-(trimethylamino)butanoyl-CoA + (R)-carnitine = (R)-carnitinyl-CoA + 4-(trimethylamino)butanoate
Comments:
- The enzyme is found in gammaproteobacteria such as Proteus sp. and Escherichia coli.
- It has similar activity with both substrates.
- Formerly EC 4.2.1.89.
Class: Transferases (EC 2.-.-.-) > Transferring sulfur-containing groups (EC 2.8.-.-) > CoA-transferases (EC 2.8.3.-)
Rhea reactions: 4-(trimethylamino)butanoyl-CoA + (R)-carnitine = (R)-carnitinyl-CoA + 4-(trimethylamino)butanoate (RHEA:28418); crotonobetainyl-CoA + (R)-carnitine = crotonobetaine + (R)-carnitinyl-CoA (RHEA:28526)
Pathways recorded on its proteins:
- Amine and polyamine metabolism; carnitine metabolism (34)

Swiss-Prot proteins (34 in 34 organisms):
- Escherichia coli (strain 55989 / EAEC): caiB (B7L4G1)
- Escherichia coli (strain ATCC 8739 / DSM 1576 / NBRC 3972 / NCIMB 8545 / WDCM 00012 / Crooks): caiB (B1IRD8)
- Escherichia coli (strain K12 / DH10B): caiB (B1XBG3)
- Escherichia coli (strain K12 / MC4100 / BW2952): caiB (C4ZPW4)
- Escherichia coli (strain K12): caiB (P31572)
- Escherichia coli (strain SE11): caiB (B6HYY9)
- Escherichia coli (strain SMS-3-5 / SECEC): caiB (B1LFX1)
- Escherichia coli (strain UTI89 / UPEC): caiB (Q1RGG0)
- Escherichia coli O127:H6 (strain E2348/69 / EPEC): caiB (B7UI84)
- Escherichia coli O139:H28 (strain E24377A / ETEC): caiB (A7ZHC9)
- Escherichia coli O157:H7: caiB (Q8XA32)
- Escherichia coli O157:H7 (strain EC4115 / EHEC): caiB (B5YYD2)
- Escherichia coli O17:K52:H18 (strain UMN026 / ExPEC): caiB (B7N7R3)
- Escherichia coli O1:K1 / APEC: caiB (A1A788)
- Escherichia coli O45:K1 (strain S88 / ExPEC): caiB (B7MAG1)
- Escherichia coli O6:H1 (strain CFT073 / ATCC 700928 / UPEC): caiB (Q8FLA4)
- Escherichia coli O6:K15:H31 (strain 536 / UPEC): caiB (Q0TLV1)
- Escherichia coli O7:K1 (strain IAI39 / ExPEC): caiB (B7NHE2)
- Escherichia coli O8 (strain IAI1): caiB (B7M0D5)
- Escherichia coli O81 (strain ED1a): caiB (B7MNP5)
- Escherichia coli O9:H4 (strain HS): caiB (A7ZVY8)
- Escherichia fergusonii (strain ATCC 35469 / DSM 13698 / CCUG 18766 / IAM 14443 / JCM 21226 / LMG 7866 / NBRC 102419 / NCTC 12128 / CDC 0568-73): caiB (B7LWM9)
- Proteus mirabilis (strain HI4320): caiB (B4EY24)
- Proteus sp. (strain LE138): caiB (Q8GB19)
- Salmonella choleraesuis (strain SC-B67): caiB (Q57TI9)
- Salmonella enteritidis PT4 (strain P125109): caiB (B5R1R1)
- Salmonella gallinarum (strain 287/91 / NCTC 13346): caiB (B5RGA5)
- Salmonella paratyphi A (strain AKU_12601): caiB (B5BL56)
- Salmonella paratyphi A (strain ATCC 9150 / SARB42): caiB (Q5PIK9)
- Salmonella typhi: caiB (Q8Z9L3)
- Salmonella typhimurium (strain LT2 / SGSC1412 / ATCC 700720): caiB (Q8ZRX3)
- Shigella dysenteriae serotype 1 (strain Sd197): caiB (Q32K59)
- Shigella flexneri: caiB (P59394)
- Shigella flexneri serotype 5b (strain 8401): caiB (Q0T8F6)
